# C1b-C1c:*-O1a:C1b+C5a-C1b+C5a
KEGG reaction class RC02402 (atom-type changes at the reaction centre, the different atoms and the matched atoms)

Substrate-product pairs
  4-(gamma-L-Glutamylamino)butanoyl-[acp] / 4-(gamma-L-Glutamylamino)-(2S)-2-hydroxybutanoyl-[acp]

Reactions
  4-(gamma-L-Glutamylamino)butanoyl-[acp] + Reduced FMN + Oxygen <=> 4-(gamma-L-Glutamylamino)-(2S)-2-hydroxybutanoyl-[acp] + FMN + H2O (R08908)

Pathways
  Neomycin, kanamycin and gentamicin biosynthesis (rn00524)
  Biosynthesis of secondary metabolites (rn01110)

Orthologs
  4-(gamma-L-glutamylamino)butanoyl-[BtrI acyl-carrier protein] monooxygenase [EC:1.14.14.13] (K13561)
